CcpN regulon
Streptococcus uberis 0140J, RegPrecise 3

Biological process: Gluconeogenesis
Regulator family: CcpN
Regulator locus tag: SUB1521
Regulog: CcpN - Streptococcaceae
Regulator type: Transcription factor
Regulation mode: repressor
Size: 3 genes in 1 operons
Method: comparative genomics reconstruction; positions are relative to the first gene's start codon

Regulated operons:
- yqfL-ccpN-ppdK. Site: ATATAATATACTATATAATAA at -44 (score 5.9). Genes: yqfL (SUB1521): Predicted phosphotransferase; ccpN (SUB1520): Gluconeogenesis transcriptional regulator CcpN, CcpN family; ppdK (SUB1519): Pyruvate phosphate dikinase (EC 2.7.9.1).
